Aminolevulinate, delta-, synthase 1, isoform CRA_a (gene ALAS1, UniProt Q5JAM2, HMDBP08990, locus 3p21.1); also called SubName: Migration-inducing protein 4, SubName: cDNA, FLJ92941, Homo sapiens aminolevulinate, delta-, synthase 1 (ALAS1), nuclear gene encoding mitochondrial protein, mRNA

Organism: Homo sapiens
Type: enzyme
General function: Involved in 5-aminolevulinate synthase activity
Domains: Aminotran_1_2 (PF00155), Preseq_ALAS (PF09029)

Associated metabolites:
Pyridoxal 5'-phosphate

Gene Ontology:
Component: mitochondrial matrix; cell part; intracellular part; mitochondrial part; cytoplasmic part
Function: catalytic activity; 5-aminolevulinate synthase activity; n-succinyltransferase activity; n-acyltransferase activity; pyridoxal phosphate binding; cofactor binding; transferase activity, transferring nitrogenous groups; binding; acyltransferase activity; transferase activity, transferring acyl groups other than amino-acyl groups; transferase activity, transferring acyl groups; transferase activity
Process: heterocycle biosynthetic process; metabolic process; nitrogen compound metabolic process; tetrapyrrole biosynthetic process; cellular biosynthetic process; biosynthetic process; porphyrin metabolic process; tetrapyrrole metabolic process

References:
PMID 11181995